Controller composed of the KDEL receptor (KDELR) and the Gq and Gs signaling pathways maintains the homeostasis of membrane transport at the Golgi complex
Control systems and coordination protocols of the secretory pathway. Alberto Luini, et al. F1000Prime Rep. 2014;6:88. PMC4191269, Figure 1

(A) Transport fluxes that reach the Golgi (black arrow) activate signaling responses (red dotted arrows) to accelerate anterograde traffic through the Golgi to the plasma membrane (PM) as well as retrograde traffic to the endoplasmic reticulum (ER) (blue arrows). A prolonged activation of this Golgi signaling results in transcriptional regulation of many transport machinery genes and other genes (green dotted arrows) presumably to support long-term adaptations of the transport apparatus to sustained overloads. (B) Molecular components of the Golgi control system. Transport from the ER to Golgi (black arrow) carries ER chaperones to the Golgi, where they bind to, and activate, the KDELR that promotes the activation of Golgi Gq and Gs (red dotted arrows). Gq activation induces the acceleration of anterograde traffic through the Golgi and transport from Golgi to PM by the activation of Src and a phosphorylation cascade (blue arrow). Gs leads to the activation of the Golgi-based adenylyl cyclase AC9 to increase cAMP levels (spatially restricted within the Golgi area by PDE71A). Cyclic adenosine monophosphate (cAMP) then activates protein kinase A (PKA), which activates retrograde transport via the phosphorylation of specific components to regulate retrograde traffic (blue arrow). The prolonged activation of the KDELR and of PKA results in the phosphorylation and activation of CAMP-responsive element binding protein 1 (CREB1) and possibly of other cAMP/PKA-regulated transcription factors (SP1, AP2, and ATF1/3). This results in the upregulation of many transport machinery genes as well as of a large number of genes involved in other functions, such as lipid and energy metabolism (green dotted arrows). The original observations on which these schemes are based upon are reported in [,,]. ERGIC, endoplasmic reticulum-Golgi intermediate compartment; N, nucleus.

Text mining of the figure suggests these Homo sapiens genes: SRC, CREB1, SP1, ATF1, ATF3, ATF2
